Organism: Homo sapiens
Source: miRTarBase
Content: experimentally tested microRNA to target interactions; genes are those of the organism named

Repressed targets with strong evidence (9):
- CCR6 (C-C motif chemokine receptor 6): Western blot; PMID 27935859
- CTNNB1 (catenin beta 1): Immunoblot, Luciferase reporter assay, qRT-PCR; PMID 26935950
- EZH2 (enhancer of zeste 2 polycomb repressive complex 2 subunit): Luciferase reporter assay, Western blotting, qRT-PCR, Flow cytometry (site GUUUUGUACCA); PMID 34811354
- IGF1R (insulin like growth factor 1 receptor): Chip, Luciferase assay, Microarray, QRTPCR, Western blot (site GUGUAUAUAGACAAAAGAAUACA); Chip, Luciferase assay, Microarray, QRTPCR, Western blot, luciferasereporterassay; PMID 23675407, 33723215
- IRS1 (insulin receptor substrate 1): Immunohistochemistry (IHC), Luciferase reporter assay, Microarray, Western blotting; PMID 33723215
- MIAT (myocardial infarction associated transcript): Luciferase reporter assay, Western blotting, qRT-PCR, Flow cytometry (site AAGGTGTACCA); PMID 34811354
- MYB (MYB proto-oncogene, transcription factor): Flow, Luciferase reporter assay, Microarray, qRT-PCR, Western blot (site UCUCCCAACCCUUGUACCAGUG); PMID 22025269
- RPL11 (ribosomal protein L11): Luciferase reporter assay, qRT-PCR, Western blot, Immuno-precipitation; PMID 26606907
- TP53 (tumor protein p53): qRT-PCR, Western blot; PMID 27081855

Weak evidence from HITS-CLIP, PMID 23313552 (1):
- SRXN1 (sulfiredoxin 1)

Weak evidence from HITS-CLIP, PMID 23824327 (5):
KDELR1 MACC1 SOD2 STXBP5L TCEANC2

Weak evidence from PAR-CLIP, PMID 20371350 (2):
LRRC1, UBN2

Weak evidence from PAR-CLIP, PMID 21572407 (4):
ANKS1A, CD46, CREBZF, WDR26

Weak evidence from PAR-CLIP, PMID 22012620 (2):
- ITGB3BP (integrin subunit beta 3 binding protein)
- MRS2 (magnesium transporter MRS2)

Weak evidence from PAR-CLIP, PMID 22291592 (1):
MRPS25

Weak evidence from PAR-CLIP, PMID 23446348 (7):
BTLA, CENPCP1, EMP1, GNL3L, INTU, PHAX, YRDC

Weak evidence from PAR-CLIP, PMID 23592263 (4):
- DHX33 (DEAH-box helicase 33)
- MKNK2 (MAPK interacting serine/threonine kinase 2)
- SFXN1 (sideroflexin 1)
- XIAP (X-linked inhibitor of apoptosis)

Weak evidence from PAR-CLIP, PMID 24398324 (1):
DENND4C

Weak evidence from PAR-CLIP, PMID 26701625 (3):
- DAZAP2 (DAZ associated protein 2)
- TMEM138 (transmembrane protein 138)
- VMP1 (vacuole membrane protein 1)

Weak evidence from PAR-CLIP, PMID 27292025 (4):
GCFC2 MLXIP ORAI2 REEP4

microRNA: hsa-miR-150-3p
